Proteasome Inhibitors: Structure and Function
Proteasome Inhibitors: Structure and Function. Ana T. Nunes, et al. Semin Oncol. 2017 Dec;44(6):377-380. PMC6020165, F3

Proteasome inhibition acts through multiple mechanisms to induce cell death. Inhibition of NF-κB results in downregulation of multiple pro-neoplastic pathways. Activation of the JNK pathway leads to caspase activation and apoptosis. Additionally, interference with the degradation of pro-apoptotic proteins such as Bim, BIK, BID, or Bax and an increase in NOXA activation promotes apoptosis. The depletion of ubiquitin and ER stress with activation of the unfolded protein response can promote apoptosis as well.

Text mining of the figure suggests these Homo sapiens genes: JUN, BIK, BID
